yeast-GEM: Pentose and glucuronate interconversions
Organism: Saccharomyces cerevisiae S288C
9 reactions and 5 genes.

1. arabinose reductase, EC 1.1.1.-, 1.1.1.21
   H+ + L-arabinose + NADPH => L-arabinitol + NADP(+)  (cytoplasm)
   Genes: GRE3 [YHR104W]

2. L-arabinitol:NAD+ 4-oxidoreductase (L-xylulose-forming), EC 1.1.1.12
   L-arabinitol + NAD => H+ + NADH + L-xylulose  (cytoplasm)
   Note: added after the Biolog update (PR #149); rhea:16381;D-arabinose_C Source | MetaNetX ID curated (PR #220)

3. Xylitol:NADP+ 4-oxidoreductase (L-xylulose-forming), EC 1.1.1.10
   H+ + NADPH + L-xylulose <=> NADP(+) + xylitol  (cytoplasm)
   Note: added after the Biolog update (PR #149); rhea:17025;D-arabinose_C Source

4. xylitol dehydrogenase (D-xyulose-forming), EC 1.1.1.9
   NAD + xylitol => D-xylulose + H+ + NADH  (cytoplasm)
   Genes: XYL2 [YLR070C]

5. xylulokinase, EC 2.7.1.17
   ATP + D-xylulose => ADP + D-xylulose 5-phosphate + H+  (cytoplasm)
   Genes: XKS1 [YGR194C]

6. endopolygalacturonase, EC 3.2.1.15
   H2O + pectin => D-galacturonate  (extracellular)
   Genes: PGU1 [YJR153W]
   Evidence: PMID 10028181

7. xylose reductase, EC 1.1.1.-, 1.1.1.21
   D-xylose + H+ + NADPH => NADP(+) + xylitol  (cytoplasm)
   Genes: GRE3 [YHR104W]

8. D-Iditol:NAD+ 2-oxidoreductase, EC 1.1.1.14
   NAD + L-iditol <=> H+ + L-sorbose + NADH  (cytoplasm)
   Genes: SOR2 [YDL246C]
   Note: added after new annotation (PR #142)

9. D-arabinitol:NAT 4-oxidoreductase, EC 1.1.1.11
   NAD + D-arabinitol => D-xylulose + H+ + NADH  (cytoplasm)
   Note: added after the Biolog update (PR #149); rhea:17921;D-arabinose_C Source

Genes: GRE3, PGU1, XYL2, XKS1, SOR2